hsa-miR-6864-5p
Mus musculus, miRTarBase

Content: experimentally tested microRNA to target interactions; genes are those of the organism named

Weak evidence from HITS-CLIP聽, PMID 24038734 (1):
Hmox1
